Cyld: innate immunity interactions
Curated in InnateDB. Organism: Mus musculus.

- Cyld interacts with Sqstm1 (physical association). coimmunoprecipitation, macrophage, ascites, PMID 19201866; anti tag coimmunoprecipitation, macrophage, ascites, PMID 19201866; affinity chromatography technology, PMID 18174161; affinity chromatography technology, PMID 18382763; affinity chromatography technology, PMID 21878516
- Cyld physically interacts with Lck (physical interaction). coimmunoprecipitation, thymocyte, PMID 16501569
- Cyld physically interacts with Traf6 (physical interaction). coimmunoprecipitation, brain, PMID 18174161; coimmunoprecipitation, macrophage, bone marrow, PMID 18382763
- Ntrk1 physically interacts with Cyld (physical interaction). coimmunoprecipitation, brain, PMID 18174161
- Sqstm1 physically interacts with Cyld (physical interaction). coimmunoprecipitation, brain, PMID 18174161; coimmunoprecipitation, macrophage, bone marrow, PMID 18382763